MNXR156823: Exchange of HisArgSer

Reaction: Histidyl-Arginyl-Serine (MNXM744735) [side 1] = Histidyl-Arginyl-Serine (MNXM744735) [side 2]
Mass and charge balanced. Transport between compartments.

The same reaction in each source database:
- BiGG EX_hisargser_e (Exchange of HisArgSer): Histidyl-Arginyl-Serine [model boundary] = Histidyl-Arginyl-Serine [extracellular]
